# Adipose
Organism: Homo sapiens
Source: UniProt tissue, tissue

Members (7):
1. ALMS1, ARV1, IL17D, LRRC70, RORC, SUSD2, TAS2R14